MNXR165018: reaction in the MetaNetX namespace

Reaction: a [2-Cys peroxiredoxin] with a disulfide bond + N(6)-[(R)-dihydrolipoyl]-L-lysine residue = a [2-Cys peroxiredoxin] with reduced L-cysteine residues + a [lipoyl-carrier protein]-N6-[(R)-lipoyl]-L-lysine
Mass and charge balanced.

The same reaction in each source database:
- MetaCyc RXN-20689: a [lipoyl-carrier protein]-N6-[(R)-dihydrolipoyl]-L-lysine + a [2-Cys peroxiredoxin] with a disulfide bond => a [lipoyl-carrier protein]-N6-[(R)-lipoyl]-L-lysine + a [2-Cys peroxiredoxin] with reduced L-cysteine residues
